Organism: Homo sapiens
Source: OmniPath curated transcription factor targets

Targets, with the resources that list them (2):
- NANOG (Nanog homeobox): SIGNOR; PMID 31776402
- SOX2 (SRY-box transcription factor 2): SIGNOR; PMID 31776402

Transcription factor: KDM5B (lysine demethylase 5B)
